Lipoprotein biosynthesis (diacylglyceryl transfer) in Actinobacillus pleuropneumoniae serotype 7 (strain AP76)

Class: Protein modification

Member: Phosphatidylglycerol--prolipoprotein diacylglyceryl transferase, gene lgt (APP7_1982), UniProt B3H2W4, EC 2.5.1.145
  L-cysteinyl-[prolipoprotein] + a 1,2-diacyl-sn-glycero-3-phospho-(1'-sn-glycerol) = an S-1,2-diacyl-sn-glyceryl-L-cysteinyl-[prolipoprotein] + sn-glycerol 1-phosphate + H(+) [RHEA:56712]
  Location: Cell inner membrane; Multi-pass membrane protein
  Evidence for the pathway: by sequence model
